Pathway figure: Key CSC signalling pathways Notch, Wnt, and Hedgehog
Paper: Self-Renewal Signalling Pathway Inhibitors: Perspectives on Therapeutic Approaches for Cancer Stem Cells. Qingyun Zhu, et al. Onco Targets Ther. 2020;13:525-540. PMC6970631, F1
Text mining of the figure suggests these Homo sapiens genes: DLL1, DLL4, DLL3, GSK3B, APC, CTNNB1
Text mining of the figure suggests these Mus musculus genes: Dll1, Dll4, Dll3, Gsk3b, Apc, Ctnnb1, Notch4, Notch2, Notch1, Notch3

Caption: Schematic representation of the key CSC signalling pathways Notch, Wnt, and Hedgehog. Some of the current drugs that target these pathways in CSCs are shown.Abbreviations: NICD, Notch intracellular domain; CBF-1, C-promoter binding factor-1; TCF/LEF, T cell factor/lymphoid enhancer factor; LRP, Low-density lipoprotein-related receptor; GSK-3β, glycogen synthase kinase 3β; APC, adenomatous polyposis coli; CPB, cAMP-response element-binding binding protein; Gli, glioma-associated oncogene.
